Pathway figure: Carboplatin-induced hematotoxicity among patients with non-small cell lung cancer: Analysis on clinical adverse events and drug-gene interactions
Paper: Carboplatin-induced hematotoxicity among patients with non-small cell lung cancer: Analysis on clinical adverse events and drug-gene interactions. Yi-ju Cheng, et al. Oncotarget. 2017 May 9;8(19):32228-32236. PMC5458280, Figure 3
Automatic matches of the figure's words to Homo sapiens gene names (unchecked): CD4, CD2, CD38, CD44, ELL, CD7, CD9, CD24, CD22, CD19, CD34, CD37, IL3, TNF, SRI, CD33, CD14, TPO, EPO, CD59, EPOR, CD36, AR

Caption: . Visualization of carboplatin-related genes (highlighted in red color) enriched in the hematopoietic cell lineage KEGG pathway.
